Organism: Homo sapiens

Regulation collected from pathway and interaction resources:
Signalling regulators without a cited paper, each acts on [this gene product]: MTOR [HPRD, PhosphoSite, iPTMnet, phosphoELM]
Phosphorylation at Ser179 by MTOR [HPRD, PhosphoSite, phosphoELM]
Phosphorylation at Ser184 by MTOR [HPRD, PhosphoSite, phosphoELM]
Binding partners, no direction known: DDX6 [BioGRID, HINT, IntAct; PMID 23851565, 20584987, 26184334, 29510985, 35271311]; FHL3 [HuRI, IntAct; PMID 25416956, 32296183]; LSM1 [HINT, HuRI, IntAct; PMID 20584987, 33961781, 32296183]; LSM6 [HINT, HuRI, IntAct; PMID 33961781, 32296183]

Intercellular roles and location: intracellular

Target: PATL1
Identifier: Q86TB9
Protein name: Protein PAT1 homolog 1